Type: complex
Organism: Homo sapiens

Targets:
- [this complex] up-regulates Protein_insertion_into_membrane (phenotype) (indirect). PMID 32439656

Regulator: Endoplasmic reticulum membrane complex- EMC9 variant
Identifier: SIGNOR-C566
Members: EMC2, EMC4, EMC1, EMC6, EMC7, EMC10, EMC3, EMC9, MMGT1